Organism: Oceanobacillus iheyensis (strain DSM 14371 / CIP 107618 / JCM 11309 / KCTC 3954 / HTE831)

Sub-pathway: 5-phospho-alpha-D-ribose 1-diphosphate from D-ribose 5-phosphate (route I)
Step 1 of 1: Ribose-phosphate pyrophosphokinase, gene prs (OB0059), UniProt Q8EU34, EC 2.7.6.1
  D-ribose 5-phosphate + ATP = 5-phospho-alpha-D-ribose 1-diphosphate + AMP + H(+) [RHEA:15609]
  Cofactors: Mg(2+)
  Location: Cytoplasm
  Function: Involved in the biosynthesis of the central metabolite phospho-alpha-D-ribosyl-1-pyrophosphate (PRPP) via the transfer of pyrophosphoryl group from ATP to 1-hydroxyl of ribose-5-phosphate (Rib-5-P).
  Evidence for the pathway: by sequence model

Pathway: 5-phospho-alpha-D-ribose 1-diphosphate biosynthesis (metabolic intermediate biosynthesis) in Oceanobacillus iheyensis (strain DSM 14371 / CIP 107618 / JCM 11309 / KCTC 3954 / HTE831).
